MNXR195865: reaction in the MetaNetX namespace

Reaction: 2-oxocyclohexane-1-carbonyl-CoA + H2O = 5 H(+) + 6-carboxyhexanoyl-CoA
Mass and charge balanced.
Compounds:
- 2-oxocyclohexane-1-carbonyl-CoA (MNXM1371924; chebi:27664), C28H44N7O18P3S, charge 0, SMILES CC(C)(COP(=O)(O)OP(=O)(O)OC[C@H]1O[C@@H](N2C=NC3=C2N=CN=C3N)[C@H](O)[C@@H]1OP(=O)(O)O)[C@@H](O)C(=O)NCCC(=O)NCCSC(=O)C1CCCCC1=O
- H2O (WATER; mnx:WATER), H2O, charge 0, SMILES [H]O[H]
- H(+) (MNXM1; mnx:PROTON), H, charge 1, SMILES [H+]
- 6-carboxyhexanoyl-CoA (MNXM727687; chebi:57360), C28H41N7O19P3S, charge -5, SMILES CC(C)(COP(=O)([O-])OP(=O)([O-])OC[C@H]1O[C@@H](N2C=NC3=C2N=CN=C3N)[C@H](O)[C@@H]1OP(=O)([O-])[O-])[C@@H](O)C(=O)NCCC(=O)NCCSC(=O)CCCCCC(=O)[O-]
EC numbers: 3.1.2.-; 3.7.1

The same reaction in each source database:
- KEGG R05592: 2-Oxocyclohexane-1-carbonyl-CoA + H2O <=> Pimeloyl-CoA
- MetaCyc R268-RXN: 2-ketocyclohexane-1-carbonyl-CoA + H2O => H+ + pimeloyl-CoA
